Curated chemical-gene interactions, Comparative Toxicogenomics Database
Organism: Homo sapiens

The compound results in increased expression of protein:
- CALCA, SST (PMID 16416222)

Interactions in context:
- the compound inhibits the reaction [SLC22A2 protein results in increased uptake of 4-(4-dimethylaminostyryl)-1-methylpyridinium] (PMID 21599003)

Compound: lafutidine (MeSH C076948)
